Reaction: linoleoyl-CoA hydrolase
KEGG reaction R08177

## Equation
Linoleoyl-CoA + H2O <=> CoA + Linoleate

## Compounds
* H2O (C00001, H2O)
* CoA (C00010, C21H36N7O16P3S)
* Linoleate (C01595, C18H32O2)
* Linoleoyl-CoA (C02050, C39H66N7O17P3S)

## Substrate-product pairs
* CoA / Linoleoyl-CoA (RC00004)
* Linoleate / Linoleoyl-CoA (RC00014)

## Pathways
* Biosynthesis of unsaturated fatty acids (map01040)

## Enzymes
* palmitoyl-CoA hydrolase (EC 3.1.2.2)

## Orthologs
* acyl-coenzyme A thioesterase 1/2/4 (ACOT1_2_4, K01068): human ACOT2, ACOT7, ACOT4, ACOT1; budding yeast TES1; Arabidopsis AT1G01710, AT4G00520
* acyl-coenzyme A thioesterase 7 (ACOT7, K17360): human ACOT7
